MNXR179222: cob(I)yrinic acid a,c-diamide adenosyltransferase

Reaction: NADH (MNXM10) + 2 ATP (MNXM3) + 2 Cob(I)yrinate diamide (MNXM741369) + 2 H2O (WATER) = 2 diphosphate (MNXM11) + 2 adenosylcob(III)yrinate a,c-diamide (MNXM735498) + NAD(+) (MNXM8) + 2 phosphate (MNXM9)
Not balanced or not checked.
Compounds:
- NADH (MNXM10; chebi:57945), C21H27N7O14P2, charge -2, SMILES NC(=O)C1=CN([C@@H]2O[C@H](COP(=O)([O-])OP(=O)([O-])OC[C@H]3O[C@@H](N4C=NC5=C4N=CN=C5N)[C@H](O)[C@@H]3O)[C@@H](O)[C@H]2O)C=CC1
- ATP (MNXM3; chebi:30616), C10H12N5O13P3, charge -4, SMILES NC1=NC=NC2=C1N=CN2[C@@H]1O[C@H](COP(=O)([O-])OP(=O)([O-])OP(=O)([O-])[O-])[C@@H](O)[C@H]1O
- Cob(I)yrinate diamide (MNXM741369; seedM:cpd03915), C45H55CoN6O12, charge -6, SMILES CC1=C2N3C(=C(CCC(=O)[O-])[C@]2(C)CC(N)=O)C=C2[N+]4=C(C(C)=C5N6[C@H]([C@H](CC(=O)[O-])[C@@]5(C)CCC(=O)[O-])[C@]5(C)[N+](=C1[C@@H](CCC(=O)[O-])[C@]5(C)CC(N)=O)[Co-3]364)[C@@H](CCC(=O)[O-])C2(C)C
- H2O (WATER; mnx:WATER), H2O, charge 0, SMILES [H]O[H]
- diphosphate (MNXM11; chebi:33019), HO7P2, charge -3, SMILES [H]OP(=O)([O-])OP(=O)([O-])[O-]
- adenosylcob(III)yrinate a,c-diamide (MNXM735498; chebi:58503), C55H68CoN11O15, charge -4, SMILES C/C1=C2/N([Co+]C[C@H]3O[C@@H](N4C=NC5=C4N=CN=C5N)[C@H](O)[C@@H]3O)[C@H]([C@H](CC(=O)[O-])[C@@]2(C)CCC(=O)[O-])[C@]2(C)N=C(/C(C)=C3\N=C(/C=C4\N=C1[C@@H](CCC(=O)[O-])C4(C)C)[C@@H](CCC(=O)[O-])[C@]3(C)CC(N)=O)[C@@H](CCC(=O)[O-])[C@]2(C)CC(N)=O
- NAD(+) (MNXM8; chebi:57540), C21H26N7O14P2, charge -1, SMILES NC(=O)C1=CC=C[N+]([C@@H]2O[C@H](COP(=O)([O-])OP(=O)([O-])OC[C@H]3O[C@@H](N4C=NC5=C4N=CN=C5N)[C@H](O)[C@@H]3O)[C@@H](O)[C@H]2O)=C1
- phosphate (MNXM9; chebi:43474), HO4P, charge -2, SMILES [H]OP(=O)([O-])[O-]

The same reaction in each source database:
- ModelSEED rxn30469 (cob(I)yrinic acid a,c-diamide adenosyltransferase; CO1DAMAT): H2O + ATP + 0.5 NADH + Cob(I)yrinate diamide = 0.5 NAD + Phosphate + PPi + 1.5 H+ + Adenosyl cobyrinate diamide
